HDAC3 (histone deacetylase 3)
Homo sapiens, TRRUST v2

Content: regulatory links found by sentence-based text mining and checked by hand

Activated targets (1):
- ALOX5 (arachidonate 5-lipoxygenase): PMID 21883892

Repressed targets (10):
- CDH1 (cadherin 1): PMID 20049841
- CDKN2A (cyclin dependent kinase inhibitor 2A): PMID 18558095
- CXCR4 (C-X-C motif chemokine receptor 4): PMID 20473547
- GAS2 (growth arrest specific 2): PMID 20679491
- GATA2 (GATA binding protein 2): PMID 11567998
- GRHL1 (grainyhead like transcription factor 1): PMID 24419085
- IFNA1 (interferon alpha 1): PMID 22685561
- JUN (Jun proto-oncogene, AP-1 transcription factor subunit): PMID 17244530
- MMP2 (matrix metallopeptidase 2): PMID 17079677
- MYC (MYC proto-oncogene, bHLH transcription factor): PMID 19279113, 23079660, 23714368

Targets, direction not stated (13):
- APOC3 (apolipoprotein C3): PMID 20516075
- EGFR (epidermal growth factor receptor): PMID 21464950
- GCM1 (GCM transcription factor 1): PMID 16528103
- GTF2I (general transcription factor IIi): PMID 21549311
- LGALS9 (galectin 9): PMID 22027828
- LSS (lanosterol synthase): PMID 17925399
- MBD1 (methyl-CpG binding domain protein 1): PMID 16432238
- PCK2 (phosphoenolpyruvate carboxykinase 2, mitochondrial): PMID 17456789
- PRAM1 (PML-RARA regulated adaptor molecule 1): PMID 16730330
- TLR9 (toll like receptor 9): PMID 25194054
- TNF (tumor necrosis factor): PMID 15356147
- ULBP1 (UL16 binding protein 1): PMID 19430493
- VEGFA (vascular endothelial growth factor A): PMID 23926105
